EC 2.7.8.9: phosphomannan mannosephosphotransferase (BRENDA)

Protein:
- NRRL-Y 2448; Nakazawaea holstii, Nakazawaea holstii NRRL-Y 2448 [Bretthauer 1969]

Natural substrates and products:
- GDP-mannose + endogenous acceptor molecule -> GDP + endogenous acceptor molecule modified; Nakazawaea holstii, Nakazawaea holstii NRRL-Y 2448 [Bretthauer 1969]

Substrates and products:
- mannose 6-phosphate, GDP are ineffective; Nakazawaea holstii, Nakazawaea holstii NRRL-Y 2448 [Bretthauer 1969]
- GDP-mannose + endogenous acceptor molecule -> GDP + endogenous acceptor molecule modified (crude extract, acceptor may be cell wall mannan, glycoprotein or exocellular phosphomannan; product: mannose 1-phosphate is transferred from GDP-mannose forming a 1,6'-phosphodiester linkage between 2 mannose residues (proposed)); Nakazawaea holstii, Nakazawaea holstii NRRL-Y 2448 [Bretthauer 1969]

Metals and ions:
- Mn2+ (10 mM: optimum, divalent metal ion required); Nakazawaea holstii [Bretthauer 1969]

Inhibitors (-):
- GDP (0.5 mM: 70% inhibition); Nakazawaea holstii [Bretthauer 1969]
- GMP (0.5 mM: 70% inhibition); Nakazawaea holstii [Bretthauer 1969]

pH optimum:
- 6.5 (assay at); Nakazawaea holstii [Bretthauer 1969]

Temperature optimum:
- 30 °C (assay at); Nakazawaea holstii [Bretthauer 1969]

Purification:
- partial; Nakazawaea holstii [Bretthauer 1969]

References:
[Bretthauer 1969] Bretthauer, R.K.; Kozak, L.P.; Irwin, W.E. Phosphate and mannose transfer from guanosine diphosphate mannose to yeast mannan acceptors (1969), Biochem. Biophys. Res. Commun., 37, 820-827.